LEC, lectin-like protein (Arabidopsis thaliana)

Lipid-related gene in the LIPID MAPS Proteome Database (LMP010529). Gene ID 820768. UniProt Q9LJR2.

BioCyc pathways: folate polyglutamylation; folate polyglutamylation II; tetrahydrofolate biosynthesis II
GO function: carbohydrate binding (IEA)
GO process: cellular response to chitin (IEP); cellular response to ethylene stimulus (IEP); cellular response to jasmonic acid stimulus (IEP); defense response to fungus, incompatible interaction (IDA); ethylene-activated signaling pathway (IEA); response to wounding (IEP)
GO component: apoplast (IDA); cell wall (IDA)
Domains: Concanavalin A-like lectin/glucanase domain; Lectin; Legume lectin domain